pyranicin
Rattus norvegicus, Comparative Toxicogenomics Database, MeSH C475590

Pyranicin results in decreased activity of protein:
- Polb (PMID 18202768)
